MNXR169052: reaction in the MetaNetX namespace

Reaction: 2 reduced [adrenodoxin] (MNXM1091352) + (25R)-3beta-hydroxycholest-5-en-7-one-26-al (MNXM149315) + O2 (MNXM735438) = 2 oxidized [adrenodoxin] (MNXM1091353) + (25R)-3beta-hydroxycholest-5-en-7-one-26-oate (MNXM725960) + H2O (WATER)
Not balanced or not checked.
Compounds:
- reduced [adrenodoxin] (MNXM1091352; rheaG:9998)
- (25R)-3beta-hydroxycholest-5-en-7-one-26-al (MNXM149315; chebi:87677), C27H42O3, charge 0, SMILES C[C@H](CCC[C@@H](C)C=O)[C@H]1CC[C@H]2[C@@H]3C(=O)C=C4C[C@@H](O)CC[C@]4(C)[C@H]3CC[C@]12C
- O2 (MNXM735438; chebi:15379), O2, charge 0, SMILES O=O
- oxidized [adrenodoxin] (MNXM1091353; rheaG:9999)
- (25R)-3beta-hydroxycholest-5-en-7-one-26-oate (MNXM725960; chebi:87678), C27H41O4, charge -1, SMILES C[C@H](CCC[C@@H](C)[C@H]1CC[C@H]2[C@@H]3C(=O)C=C4C[C@@H](O)CC[C@]4(C)[C@H]3CC[C@]12C)C(=O)[O-]
- H2O (WATER; mnx:WATER), H2O, charge 0, SMILES [H]O[H]

The same reaction in each source database:
- Rhea 47380: (25R)-3beta-hydroxycholest-5-en-7-one-26-al + 2 reduced [adrenodoxin] + O2 + H(+) = (25R)-3beta-hydroxycholest-5-en-7-one-26-oate + 2 oxidized [adrenodoxin] + H2O
